Carbon Tetrachloride (part 8 of 15)
Mus musculus, Comparative Toxicogenomics Database, MeSH D002251

- gentian root extract inhibits the reaction [Carbon Tetrachloride results in increased expression of IL1A protein] (PMID 37894611)
- MGLL protein affects the reaction [Carbon Tetrachloride results in increased expression of IL1A mRNA] (PMID 30301768)
- 2-(2-amino-3-methoxyphenyl)-4H-1-benzopyran-4-one inhibits the reaction [Carbon Tetrachloride results in increased expression of IL1B protein] (PMID 26218279)
- 5-(3-(4-(4-benzylpiperazin-1-yl)-N-(4-phenylthiazol-2-yl))propanamide inhibits the reaction [Carbon Tetrachloride results in increased expression of IL1B protein] (PMID 35101388)
- AK-1 compound inhibits the reaction [Carbon Tetrachloride results in increased expression of IL1B mRNA] (PMID 32063085)
- AK-1 compound inhibits the reaction [Carbon Tetrachloride results in increased expression of IL1B protein] (PMID 32063085)
- alisol B 23-acetate inhibits the reaction [Carbon Tetrachloride results in increased expression of IL1B mRNA] (PMID 37573684)
- alisol B 23-acetate inhibits the reaction [Carbon Tetrachloride results in increased expression of IL1B protein] (PMID 37573684)
- alisol B inhibits the reaction [[Dietary Fats co-treated with Carbon Tetrachloride] results in increased expression of IL1B mRNA] (PMID 35745142)
- Anthocyanins inhibits the reaction [Carbon Tetrachloride results in increased expression of IL1B protein] (PMID 30056145)
- Bee Venoms inhibits the reaction [Carbon Tetrachloride results in increased secretion of IL1B protein] (PMID 20821823)
- [Carbon Tetrachloride co-treated with 1-trifluoromethoxyphenyl-3-(1-propionylpiperidine-4-yl)urea] results in decreased expression of IL1B mRNA (PMID 25827057)
- Carbon Tetrachloride results in increased expression of and results in increased cleavage of IL1B protein (PMID 35405287)
- Colchicine inhibits the reaction [Carbon Tetrachloride results in increased expression of IL1B mRNA] (PMID 37573684)
- Colchicine inhibits the reaction [Carbon Tetrachloride results in increased expression of IL1B protein] (PMID 37573684)
- cucurbitacin B inhibits the reaction [Carbon Tetrachloride results in increased expression of IL1B protein] (PMID 29250925)
- [Dietary Fats co-treated with Carbon Tetrachloride] results in increased expression of IL1B mRNA (PMID 35745142)
- Dinoprostone inhibits the reaction [PTGS1 gene mutant form promotes the reaction [Carbon Tetrachloride results in increased expression of IL1B protein]] (PMID 25432964)
- evodiamine inhibits the reaction [Carbon Tetrachloride results in increased expression of IL1B mRNA] (PMID 34218553)
- evodiamine inhibits the reaction [Carbon Tetrachloride results in increased expression of IL1B protein] (PMID 34218553)
- fuzheng huayu inhibits the reaction [Carbon Tetrachloride results in increased expression of IL1B mRNA] (PMID 38042390)
- ginsan inhibits the reaction [Carbon Tetrachloride results in increased expression of IL1B mRNA] (PMID 19913046)
- ginsenoside Rg1 inhibits the reaction [Carbon Tetrachloride results in increased expression of IL1B protein] (PMID 29964319)
- hesperetin analog inhibits the reaction [Carbon Tetrachloride results in increased expression of IL1B mRNA] (PMID 28428136)
- hesperetin analog inhibits the reaction [Carbon Tetrachloride results in increased expression of IL1B protein] (PMID 28428136)
- Ivermectin inhibits the reaction [Carbon Tetrachloride results in increased expression of IL1B mRNA] (PMID 36555680)
- lactucin inhibits the reaction [Carbon Tetrachloride results in increased expression of IL1B protein] (PMID 39164375)
- Lipids inhibits the reaction [Carbon Tetrachloride results in increased expression of IL1B protein] (PMID 25445725)
- MGLL protein affects the reaction [Carbon Tetrachloride results in increased expression of IL1B mRNA] (PMID 30301768)
- obeticholic acid inhibits the reaction [Carbon Tetrachloride results in increased expression of IL1B mRNA] (PMID 27865854)
- [PANX1 protein co-treated with Carbon Tetrachloride] affects the expression of IL1B protein (PMID 29987408)
- Plant Extracts inhibits the reaction [Carbon Tetrachloride results in increased expression of IL1B mRNA] (PMID 20589743)
- pregna-4,17-diene-3,16-dione inhibits the reaction [alisol B 23-acetate inhibits the reaction [Carbon Tetrachloride results in increased expression of IL1B protein]] (PMID 37573684)
- PTGS1 gene mutant form promotes the reaction [Carbon Tetrachloride results in increased expression of IL1B protein] (PMID 25432964)
- pyrazolanthrone inhibits the reaction [Carbon Tetrachloride results in increased expression of IL1B protein] (PMID 26218279)
- Quercetin inhibits the reaction [Carbon Tetrachloride results in increased expression of IL1B protein] (PMID 26218279)
- Rutin inhibits the reaction [Carbon Tetrachloride results in increased expression of IL1B protein] (PMID 29522708)
- ruxolitinib inhibits the reaction [Carbon Tetrachloride results in increased secretion of IL1B protein] (PMID 24973641)
- SB 203580 inhibits the reaction [Carbon Tetrachloride results in increased expression of IL1B protein] (PMID 26218279)
- SC 560 promotes the reaction [Carbon Tetrachloride results in increased expression of IL1B protein] (PMID 25432964)
- Silymarin inhibits the reaction [Carbon Tetrachloride results in increased expression of IL1B mRNA] (PMID 28428136)
- Silymarin inhibits the reaction [Carbon Tetrachloride results in increased expression of IL1B protein] (PMID 28428136, 29250925)
- Sirolimus inhibits the reaction [Carbon Tetrachloride results in increased expression of and results in increased cleavage of IL1B protein] (PMID 35405287)
- STF 083010 inhibits the reaction [Carbon Tetrachloride results in increased expression of IL1B mRNA] (PMID 30538632)
- tianhuang inhibits the reaction [Carbon Tetrachloride results in increased expression of IL1B mRNA] (PMID 38042390)
- [TRP53BP2 protein affects the susceptibility to Carbon Tetrachloride] which affects the expression of IL1B mRNA (PMID 31513885)
- IL1RL1 protein affects the reaction [Carbon Tetrachloride results in increased expression of IL4 protein] (PMID 17412915)
- IL1RL1 protein affects the reaction [Carbon Tetrachloride results in increased expression of IL5 protein] (PMID 17412915)
- [Carbon Tetrachloride co-treated with Ethanol] results in increased expression of IL1RL2 mRNA (PMID 30517762)
- [Carbon Tetrachloride co-treated with Ethanol] results in increased expression of IL1RN mRNA (PMID 30517762)
- PPARD protein affects the reaction [Carbon Tetrachloride results in increased expression of IL1RN mRNA] (PMID 18038451)
- PANX1 protein affects the reaction [Carbon Tetrachloride results in increased expression of IL2 protein] (PMID 29987408)
- IL22 protein results in decreased susceptibility to Carbon Tetrachloride (PMID 16212920)
- Enkephalin, Ala(2)-MePhe(4)-Gly(5)- inhibits the reaction [Carbon Tetrachloride results in increased expression of IL2RA mRNA] (PMID 17299060)
- Glatiramer Acetate inhibits the reaction [Carbon Tetrachloride results in increased expression of IL4 protein] (PMID 17038628)
- obeticholic acid promotes the reaction [Carbon Tetrachloride results in increased expression of IL4 mRNA] (PMID 27865854)
- PLAT protein affects the reaction [Carbon Tetrachloride results in increased expression of IL4 protein] (PMID 18279442)
- PLAU protein affects the reaction [Carbon Tetrachloride results in increased expression of IL4 protein] (PMID 18279442)
- PLAUR protein affects the reaction [Carbon Tetrachloride results in increased expression of IL4 protein] (PMID 18279442)
- [2-cyano-3,12-dioxooleana-1,9(11)-dien-28-oic acid ethyl amide co-treated with Carbon Tetrachloride] results in decreased expression of IL6 mRNA (PMID 26443840)
- AK-1 compound inhibits the reaction [Carbon Tetrachloride results in increased expression of IL6 mRNA] (PMID 32063085)
- AK-1 compound inhibits the reaction [Carbon Tetrachloride results in increased expression of IL6 protein] (PMID 32063085)
- alisol B 23-acetate inhibits the reaction [Carbon Tetrachloride results in increased expression of IL6 mRNA] (PMID 37573684)
- alisol B 23-acetate inhibits the reaction [Carbon Tetrachloride results in increased expression of IL6 protein] (PMID 37573684)
- alisol B inhibits the reaction [[Dietary Fats co-treated with Carbon Tetrachloride] results in increased expression of IL6 mRNA] (PMID 35745142)
- AM 281 inhibits the reaction [Carbon Tetrachloride results in increased expression of IL6 mRNA] (PMID 29033935)
- bifendate inhibits the reaction [Carbon Tetrachloride results in increased expression of IL6 protein] (PMID 24975834)
- [Carbon Tetrachloride co-treated with Cadmium] results in increased expression of IL6 protein (PMID 33866181)
- [Carbon Tetrachloride co-treated with Phenobarbital] results in increased expression of IL6 protein (PMID 16233854)
- Carbon Tetrachloride promotes the reaction [ginsan results in increased expression of IL6 mRNA] (PMID 19913046)
- Colchicine inhibits the reaction [Carbon Tetrachloride results in increased expression of IL6 mRNA] (PMID 37573684)
- Colchicine inhibits the reaction [Carbon Tetrachloride results in increased expression of IL6 protein] (PMID 37573684)
- [Dietary Fats co-treated with Carbon Tetrachloride] results in increased expression of IL6 mRNA (PMID 35745142)
- [Diethylnitrosamine co-treated with Carbon Tetrachloride] results in increased expression of IL6 protein (PMID 38798245)
- Dinoprostone inhibits the reaction [PTGS1 gene mutant form promotes the reaction [Carbon Tetrachloride results in increased expression of IL6 protein]] (PMID 25432964)
- evodiamine inhibits the reaction [Carbon Tetrachloride results in increased expression of IL6 mRNA] (PMID 34218553)
- evodiamine inhibits the reaction [Carbon Tetrachloride results in increased expression of IL6 protein] (PMID 34218553)
- ganoderic acid A inhibits the reaction [Carbon Tetrachloride results in increased expression of IL6 protein] (PMID 34029542)
- gentian root extract inhibits the reaction [Carbon Tetrachloride results in increased expression of IL6 protein] (PMID 37894611)
- ginkgolide A inhibits the reaction [Carbon Tetrachloride results in increased expression of IL6 protein] (PMID 31697926)
- ginsan promotes the reaction [Carbon Tetrachloride results in increased expression of IL6 mRNA] (PMID 19913046)
- ginsenoside Rg1 inhibits the reaction [Carbon Tetrachloride results in increased expression of IL6 protein] (PMID 29964319)
- hesperetin analog inhibits the reaction [Carbon Tetrachloride results in increased expression of IL6 mRNA] (PMID 28428136)
- hesperetin analog inhibits the reaction [Carbon Tetrachloride results in increased expression of IL6 protein] (PMID 28428136)
- IL6 protein affects the reaction [Carbon Tetrachloride results in increased expression of OSM mRNA] (PMID 14999682)
- IL6 protein affects the reaction [Carbon Tetrachloride results in increased expression of PCNA protein] (PMID 14999682)
- IL6 protein affects the reaction [Carbon Tetrachloride results in increased phosphorylation of STAT3 protein] (PMID 14999682)
- Ivermectin inhibits the reaction [Carbon Tetrachloride results in increased expression of IL6 mRNA] (PMID 36555680)
- lactucin inhibits the reaction [Carbon Tetrachloride results in increased expression of IL6 protein] (PMID 39164375)
- LEP protein affects the reaction [Carbon Tetrachloride results in increased expression of IL6 mRNA] (PMID 12730884)
- LEP protein affects the reaction [Carbon Tetrachloride results in increased expression of IL6 protein] (PMID 12730884)
- Lipids inhibits the reaction [Carbon Tetrachloride results in increased expression of IL6 protein] (PMID 25445725)
- Metformin inhibits the reaction [Carbon Tetrachloride results in increased expression of IL6 protein] (PMID 24717679)
- neohesperidin dihydrochalcone inhibits the reaction [Carbon Tetrachloride results in increased expression of IL6 protein] (PMID 24530446)
- NFE2L2 protein promotes the reaction [tetramethylpyrazine inhibits the reaction [Carbon Tetrachloride results in increased expression of IL6 protein]] (PMID 27477297)
- OSM protein affects the reaction [IL6 protein affects the reaction [Carbon Tetrachloride results in increased expression of PCNA protein]] (PMID 14999682)
- OSM protein affects the reaction [IL6 protein affects the reaction [Carbon Tetrachloride results in increased phosphorylation of STAT3 protein]] (PMID 14999682)
- Plant Extracts inhibits the reaction [Carbon Tetrachloride results in increased expression of IL6 mRNA] (PMID 23994094)
- pregna-4,17-diene-3,16-dione inhibits the reaction [alisol B 23-acetate inhibits the reaction [Carbon Tetrachloride results in increased expression of IL6 protein]] (PMID 37573684)
- PTGS1 gene mutant form promotes the reaction [Carbon Tetrachloride results in increased expression of IL6 protein] (PMID 25432964)
- Saponins inhibits the reaction [Carbon Tetrachloride results in increased expression of IL6 mRNA] (PMID 23994094)
- SC 560 promotes the reaction [Carbon Tetrachloride results in increased expression of IL6 protein] (PMID 25432964)
- Silymarin inhibits the reaction [Carbon Tetrachloride results in increased expression of IL6 mRNA] (PMID 28428136)
- Silymarin inhibits the reaction [Carbon Tetrachloride results in increased expression of IL6 protein] (PMID 28428136)
- STF 083010 inhibits the reaction [Carbon Tetrachloride results in increased expression of IL6 mRNA] (PMID 30538632)
- TBXA2R protein affects the reaction [Carbon Tetrachloride results in increased expression of IL6 mRNA] (PMID 22206755)
- tetramethylpyrazine inhibits the reaction [Carbon Tetrachloride results in increased expression of IL6 protein] (PMID 27477297)
- Tretinoin inhibits the reaction [Carbon Tetrachloride results in increased expression of IL6 protein] (PMID 18397230)
- [TRP53BP2 protein affects the susceptibility to Carbon Tetrachloride] which affects the expression of IL6 mRNA (PMID 31513885)
- IL6ST protein affects the reaction [Carbon Tetrachloride results in increased activity of STAT3 protein] (PMID 12830005)
- [PANX1 protein co-treated with Carbon Tetrachloride] affects the expression of INHBC mRNA (PMID 29987408)
- [Carbon Tetrachloride co-treated with Ethanol] results in increased expression of INPP5D mRNA (PMID 30517762)
- calcipotriene inhibits the reaction [Carbon Tetrachloride results in increased expression of IQGAP3 mRNA] (PMID 38992766)
- [Verteporfin co-treated with calcipotriene] inhibits the reaction [Carbon Tetrachloride results in increased expression of IQGAP3 mRNA] (PMID 38992766)
- Verteporfin inhibits the reaction [Carbon Tetrachloride results in increased expression of IQGAP3 mRNA] (PMID 38992766)
- PPARD protein affects the reaction [Carbon Tetrachloride results in increased expression of IRF2BP2 mRNA] (PMID 18038451)
- [Carbon Tetrachloride co-treated with Ethanol] results in increased expression of IRF8 mRNA (PMID 30517762)
- [Carbon Tetrachloride co-treated with 1-trifluoromethoxyphenyl-3-(1-propionylpiperidine-4-yl)urea] results in increased expression of ITGA2 mRNA (PMID 25827057)
- Enkephalin, Ala(2)-MePhe(4)-Gly(5)- inhibits the reaction [Carbon Tetrachloride results in increased expression of ITGA2 mRNA] (PMID 17299060)
- [Carbon Tetrachloride co-treated with Ethanol] results in increased expression of ITGA8 mRNA (PMID 30517762)
- TBXA2R protein affects the reaction [Carbon Tetrachloride results in increased expression of ITGAM mRNA] (PMID 22206755)
- TBXA2R protein affects the reaction [Carbon Tetrachloride results in increased expression of ITGAM protein] (PMID 22206755)
- [Carbon Tetrachloride co-treated with Ethanol] results in increased expression of ITGAX mRNA (PMID 30517762)
- [Carbon Tetrachloride co-treated with Ethanol] results in increased expression of ITGB2 mRNA (PMID 30517762)
- [Carbon Tetrachloride co-treated with Ethanol] results in increased expression of ITGB5 mRNA (PMID 30517762)
- [Carbon Tetrachloride co-treated with Ethanol] results in decreased expression of ITPK1 mRNA (PMID 30517762)
- hesperetin analog inhibits the reaction [Carbon Tetrachloride results in increased phosphorylation of JAK1 protein] (PMID 28428136)
- Silymarin inhibits the reaction [Carbon Tetrachloride results in increased phosphorylation of JAK1 protein] (PMID 28428136)
- ganoderic acid A inhibits the reaction [Carbon Tetrachloride results in increased phosphorylation of JAK2 protein] (PMID 34029542)
- lycorine inhibits the reaction [Carbon Tetrachloride results in increased phosphorylation of JAK2 protein] (PMID 38925513)
- Carbon Tetrachloride results in increased phosphorylation of and results in increased localization of JUN protein (PMID 21291945)
- ferulic acid inhibits the reaction [Carbon Tetrachloride results in increased phosphorylation of and results in increased localization of JUN protein] (PMID 21291945)
- Plant Extracts inhibits the reaction [Carbon Tetrachloride results in increased expression of JUN protein] (PMID 20589743)
- JUND gene mutant form inhibits the reaction [Carbon Tetrachloride results in increased expression of TIMP1 mRNA] (PMID 17133482)
- [Carbon Tetrachloride co-treated with Ethanol] results in decreased expression of KCNJ16 mRNA (PMID 30517762)
- [Carbon Tetrachloride co-treated with Ethanol] results in increased expression of KCNJ8 mRNA (PMID 30517762)
- [Carbon Tetrachloride co-treated with Ethanol] results in increased expression of KCNN4 mRNA (PMID 30517762)
- curcumol inhibits the reaction [Carbon Tetrachloride results in increased expression of KDR protein] (PMID 33549628)
- KLF5 protein inhibits the reaction [curcumol inhibits the reaction [Carbon Tetrachloride results in increased expression of KDR protein]] (PMID 33549628)
- KLF5 protein promotes the reaction [Carbon Tetrachloride results in increased expression of KDR protein] (PMID 33549628)
- ginsenoside Rg1 inhibits the reaction [Carbon Tetrachloride results in increased expression of KEAP1 protein] (PMID 29964319)
- Reserpine inhibits the reaction [Carbon Tetrachloride results in increased expression of KEAP1 mRNA] (PMID 39800144)
- Silymarin inhibits the reaction [Carbon Tetrachloride results in increased expression of KEAP1 mRNA] (PMID 39800144)
- sulforaphane inhibits the reaction [Carbon Tetrachloride results in increased expression of KEAP1 protein] (PMID 29964319)
- [Carbon Tetrachloride co-treated with Ethanol] results in increased expression of KIF18A mRNA (PMID 30517762)
- PLG gene mutant form promotes the reaction [Carbon Tetrachloride results in increased expression of KIF22 mRNA] (PMID 16006527)
- [Carbon Tetrachloride co-treated with Ethanol] results in decreased expression of KLF15 mRNA (PMID 30517762)
- KLF5 protein inhibits the reaction [curcumol inhibits the reaction [Carbon Tetrachloride results in increased expression of PECAM1 protein]] (PMID 33549628)
- KLF5 protein inhibits the reaction [curcumol inhibits the reaction [Carbon Tetrachloride results in increased expression of VEGFA protein]] (PMID 33549628)
- KLF5 protein inhibits the reaction [curcumol inhibits the reaction [Carbon Tetrachloride results in increased expression of VWF protein]] (PMID 33549628)
- KLF5 protein promotes the reaction [Carbon Tetrachloride results in increased expression of PECAM1 protein] (PMID 33549628)
- KLF5 protein promotes the reaction [Carbon Tetrachloride results in increased expression of VEGFA protein] (PMID 33549628)
- KLF5 protein promotes the reaction [Carbon Tetrachloride results in increased expression of VWF protein] (PMID 33549628)
- [Carbon Tetrachloride co-treated with Ethanol] results in increased expression of KLF6 mRNA (PMID 30517762)
- Colchicine inhibits the reaction [Carbon Tetrachloride results in increased expression of KRAS protein] (PMID 38348705)
- tanshinone inhibits the reaction [Carbon Tetrachloride results in increased expression of KRAS protein] (PMID 38348705)
- GANT 61 inhibits the reaction [Carbon Tetrachloride results in increased expression of KRT19 mRNA] (PMID 32996673)
- GANT 61 inhibits the reaction [Carbon Tetrachloride results in increased expression of LAMA1 mRNA] (PMID 31816328)
- ginkgolide A inhibits the reaction [Carbon Tetrachloride results in increased expression of LBP protein] (PMID 31697926)
- [PANX1 protein co-treated with Carbon Tetrachloride] affects the expression of LBP mRNA (PMID 29987408)
- [Ethanol co-treated with Carbon Tetrachloride] results in increased expression of LCN2 mRNA (PMID 28285099)
- PLG gene mutant form promotes the reaction [Carbon Tetrachloride results in increased expression of LCN2 mRNA] (PMID 16006527)
- alisol B 23-acetate inhibits the reaction [Carbon Tetrachloride results in increased activity of LDHA protein] (PMID 37573684)
- Colchicine inhibits the reaction [Carbon Tetrachloride results in increased activity of LDHA protein] (PMID 37573684)
- [PANX1 protein co-treated with Carbon Tetrachloride] affects the expression of LDHD mRNA (PMID 29987408)
- LEP protein affects the reaction [Carbon Tetrachloride results in increased activity of STAT3 protein] (PMID 12730884)
- LEP protein affects the reaction [Carbon Tetrachloride results in increased degradation of NFKBIA protein] (PMID 12730884)
- LEP protein affects the reaction [Carbon Tetrachloride results in increased expression of TGFB1 protein] (PMID 12586293)
- LEP protein affects the reaction [Carbon Tetrachloride results in increased expression of TNF mRNA] (PMID 12730884)
- LEP protein affects the reaction [Carbon Tetrachloride results in increased expression of TNF protein] (PMID 12730884)
- LEP protein affects the reaction [Carbon Tetrachloride results in increased localization of RELA protein] (PMID 12730884)
- LEP protein promotes the reaction [Carbon Tetrachloride results in increased expression of SERPINH1 mRNA] (PMID 11481614)
- LEP protein promotes the reaction [Carbon Tetrachloride results in increased expression of TGFB1 mRNA] (PMID 11481614)
- MGAT5 protein affects the reaction [Carbon Tetrachloride results in increased expression of LGALS3 mRNA] (PMID 23798564)
- [Carbon Tetrachloride co-treated with Ethanol] results in increased expression of LGALS4 mRNA (PMID 30517762)
- [Carbon Tetrachloride co-treated with Ethanol] results in increased expression of LGI3 mRNA (PMID 30517762)
- [Carbon Tetrachloride co-treated with Ethanol] results in increased expression of LILRB4A mRNA (PMID 30517762)
- [Carbon Tetrachloride co-treated with Ethanol] results in increased expression of LIMS1 mRNA (PMID 30517762)
- [Carbon Tetrachloride co-treated with 1-trifluoromethoxyphenyl-3-(1-propionylpiperidine-4-yl)urea] results in increased expression of LOX mRNA (PMID 25827057)
- [Carbon Tetrachloride co-treated with Ethanol] results in increased expression of LOX mRNA (PMID 30517762)
- [Carbon Tetrachloride co-treated with Ethanol] results in increased expression of LOXL1 mRNA (PMID 30517762)
- calcipotriene promotes the reaction [Carbon Tetrachloride results in increased expression of LOXL2 mRNA] (PMID 38992766)
- PANX1 protein affects the reaction [Carbon Tetrachloride results in increased expression of LOXL2 mRNA] (PMID 29987408)
- [Carbon Tetrachloride co-treated with Ethanol] results in increased expression of LPAR1 mRNA (PMID 30517762)
- Resveratrol inhibits the reaction [Carbon Tetrachloride results in decreased expression of LPIN1 protein] (PMID 27345520)
- PLG gene mutant form promotes the reaction [Carbon Tetrachloride results in increased expression of LPL mRNA] (PMID 16006527)
- [PANX1 protein co-treated with Carbon Tetrachloride] affects the expression of LRG1 mRNA (PMID 29987408)
- [Carbon Tetrachloride co-treated with Ethanol] results in decreased expression of LTB4R2 mRNA (PMID 30517762)
- [Carbon Tetrachloride co-treated with 1-trifluoromethoxyphenyl-3-(1-propionylpiperidine-4-yl)urea] results in increased expression of LTBP1 mRNA (PMID 25827057)
- PTGS1 gene mutant form promotes the reaction [Carbon Tetrachloride results in increased expression of LTC4S mRNA] (PMID 25432964)
- SC 560 promotes the reaction [Carbon Tetrachloride results in increased expression of LTC4S mRNA] (PMID 25432964)
- [Carbon Tetrachloride co-treated with Ethanol] results in increased expression of LUM mRNA (PMID 30517762)
- MGLL protein affects the reaction [Carbon Tetrachloride results in increased expression of LY6C mRNA] (PMID 30301768)
- [Carbon Tetrachloride co-treated with Ethanol] results in increased expression of LY6C1 mRNA (PMID 30517762)
- [Carbon Tetrachloride co-treated with Ethanol] results in increased expression of LY6C2 mRNA (PMID 30517762)
- AM 281 inhibits the reaction [Carbon Tetrachloride results in increased expression of LY6G mRNA] (PMID 32033504)
- [Carbon Tetrachloride co-treated with Ethanol] results in increased expression of LY86 mRNA (PMID 30517762)
- [PANX1 protein co-treated with Carbon Tetrachloride] affects the expression of LY96 mRNA (PMID 29987408)
- [Carbon Tetrachloride co-treated with Ethanol] results in increased expression of LYZ2 mRNA (PMID 30517762)
- Carbidopa inhibits the reaction [Carbon Tetrachloride results in increased expression of MAOA mRNA] (PMID 35202708)
- Carbidopa inhibits the reaction [Carbon Tetrachloride results in increased expression of MAOA protein] (PMID 35202708)
- Carbidopa promotes the reaction [sarpogrelate inhibits the reaction [Carbon Tetrachloride results in increased expression of MAOA protein]] (PMID 35202708)
- [sarpogrelate co-treated with Carbidopa] inhibits the reaction [Carbon Tetrachloride results in increased expression of MAOA mRNA] (PMID 35202708)
- sarpogrelate inhibits the reaction [Carbon Tetrachloride results in increased expression of MAOA mRNA] (PMID 35202708)
- sarpogrelate inhibits the reaction [Carbon Tetrachloride results in increased expression of MAOA protein] (PMID 35202708)
- sarpogrelate promotes the reaction [Carbidopa inhibits the reaction [Carbon Tetrachloride results in increased expression of MAOA protein]] (PMID 35202708)
- Sirolimus inhibits the reaction [Carbon Tetrachloride results in increased lipidation of MAP1LC3B protein] (PMID 35405287)
- Silymarin inhibits the reaction [Carbon Tetrachloride results in increased phosphorylation of MAP2K1 protein] (PMID 32956689)
- [Carbon Tetrachloride co-treated with Diethylnitrosamine] results in increased expression of MAP3K6 mRNA (PMID 26778414)
- [Carbon Tetrachloride co-treated with Ethanol] results in increased expression of MAP4K4 mRNA (PMID 30517762)
- [Acetaminophen co-treated with Carbon Tetrachloride] results in increased phosphorylation of MAPK1 protein (PMID 29873576)
- [Cadmium co-treated with Carbon Tetrachloride] results in increased phosphorylation of MAPK1 protein (PMID 33866181)
- fuzheng huayu inhibits the reaction [Carbon Tetrachloride results in increased phosphorylation of MAPK1 protein] (PMID 37003405)
- gentian root extract inhibits the reaction [Carbon Tetrachloride results in increased expression of MAPK1 mRNA] (PMID 37894611)
- obeticholic acid inhibits the reaction [Carbon Tetrachloride results in increased phosphorylation of MAPK1 protein] (PMID 27865854)
- PLG protein affects the reaction [Carbon Tetrachloride results in increased phosphorylation of MAPK1 protein] (PMID 17482686)
- Quercetin inhibits the reaction [Carbon Tetrachloride results in increased phosphorylation of MAPK1 protein] (PMID 26218279)
- Rutin inhibits the reaction [Carbon Tetrachloride results in increased phosphorylation of MAPK1 protein] (PMID 29522708)
- Vildagliptin inhibits the reaction [Carbon Tetrachloride results in increased phosphorylation of MAPK1 protein] (PMID 32956689)
- [Carbon Tetrachloride co-treated with Ethanol] results in increased expression of MAPK13 mRNA (PMID 30517762)
- [Acetaminophen co-treated with Carbon Tetrachloride] results in increased phosphorylation of MAPK3 protein (PMID 29873576)
- [Cadmium co-treated with Carbon Tetrachloride] results in increased phosphorylation of MAPK3 protein (PMID 33866181)
- fuzheng huayu inhibits the reaction [Carbon Tetrachloride results in increased phosphorylation of MAPK3 protein] (PMID 37003405)
- obeticholic acid inhibits the reaction [Carbon Tetrachloride results in increased phosphorylation of MAPK3 protein] (PMID 27865854)
